C-type lectin-like receptors (CLRs)
Organism: Homo sapiens
Source: scConnect, family

Members (7):
- CD209, CLEC12A, CLEC4A, CLEC4C, CLEC4E, CLEC6A, CLEC7A